Organism: Saccharomyces cerevisiae S288C
Source: Saccharomyces Genome Database

Targets (2):
- GCV1 (YDR019C), glycine decarboxylase subunit T: microarray RNA expression level
- YLR297W, uncharacterized protein: microarray RNA expression level

Regulator: FZF1
Regulator gene: YGL254W, Fzf1p
